Organism: Homo sapiens
EC: 2.5.1.-

Reactions catalysed:
Heme + Farnesyl pyrophosphate => Heme O

Function:
Converts protoheme IX and farnesyl diphosphate to heme O (By similarity).

Enzyme or complex: Protoheme IX farnesyltransferase, mitochondrial (COX10, UniProt Q12887)